Pathway figure: DEGs in RPE cells of the cholesterol synthesis pathway
Paper: Genes Involved in Energy Metabolism Are Differentially Expressed During the Day–Night Cycle in Murine Retinal Pigment Epithelium. Elja M. M. Louer, et al. Invest Ophthalmol Vis Sci. 2020 May;61(5):49. PMC7405837, F8
Text mining of the figure suggests these Homo sapiens genes: HMGCS1, HMGCR, DHCR7, DHCR24, MVK, SC5D, PMVK, NSDHL, MSMO1, MVD, LSS, FDPS, SQLE, FDFT1

Caption: DEGs in RPE cells of the cholesterol synthesis pathway. Genes differentially expressed over time are indicated by various colors, with an intensity scale of the standardized expression values ranging from low expression (dark blue) to high expression (dark red). ZT points are ranked from left to right for each differentially expressed gene, the most left color corresponding to ZT0 and the most right color corresponding to ZT19.
